EC 5.1.1, Acting on amino acids and derivatives (SABIO-RK enzyme)
Class: Isomerases > Racemases and epimerases > Acting on amino acids and derivatives

Reactions measured:
- L-Alanyl-D-glutamate <-> L-Alanyl-L-glutamate
- N-Succinyl-L-phenylalanine <-> N-Succinyl-D-phenylalanine
- N-Succinyl-L-asparagine <-> N-Succinyl-D-asparagine
- N-Succinyl-L-histidine <-> N-Succinyl-D-histidine
- N-Succinyl-L-valine <-> N-Succinyl-D-valine
- N2-Succinyl-L-glutamate <-> N-Succinyl-D-glutamate
- N-Succinyl-L-leucine <-> N-Succinyl-D-leucine
- N-Succinyl-L-tryptophan <-> N-Succinyl-D-tryptophan
- N-Succinyl-L-arginine <-> N-Succinyl-D-arginine
- N-Succinyl-L-methionine <-> N-Succinyl-D-methionine
- N-Succinyl-L-aspartate <-> N-Succinyl-D-aspartate
- N-Succinyl-L-tyrosine <-> N-Succinyl-D-tyrosine
- N-Succinyl-L-glutamine <-> N-Succinyl-D-glutamine
- N-Succinyl-L-serine <-> N-Succinyl-D-serine
- N-Succinyl-L-lysine <-> N-Succinyl-D-lysine
- N-Succinyl-L-isoleucine <-> N-Succinyl-D-isoleucine
- N-Succinyl-L-alanine <-> N-Succinyl-D-alanine
- N-Succinyl-L-cysteine <-> N-Succinyl-D-cysteine
- N-Succinyl-(S)-phenylglycine <-> N-Succinyl-(R)-phenylglycine
- N-Acetyl-(S)-methionine <-> N-Acetyl-(R)-methionine
- N-Succinyl-(S)-methionine <-> N-Succinyl-(R)-methionine
- L-Alanyl-L-phenylalanine <-> L-Alanyl-D-phenylalanine
- L-Alanyl-L-tyrosine <-> L-Alanyl-D-tyrosine
- L-Alanyl-L-histidine <-> L-Alanyl-D-histidine
- L-Alanyl-L-leucine <-> L-Alanyl-D-leucine
- L-Alanyl-L-lysine <-> L-Alanyl-D-lysine
- L-Phenylalanyl-L-phenylalanine <-> L-Phenylalanyl-D-phenylalanine
- L-Histidyl-L-phenylalanine <-> L-Histidyl-D-phenylalanine
- L-Isoleucinyl-L-phenylalanine <-> L-Isoleucinyl-D-phenylalanine
- L-Lysinyl-L-phenylalanine <-> L-Lysinyl-D-phenylalanine
- N-Acetyl-L-methionine <-> N-Acetyl-D-methionine
- L-Alanyl-D-arginine <-> L-Alanyl-L-arginine
- L-Leucyl-L-arginine <-> L-Leucyl-D-arginine
- L-Leucyl-L-lysine <-> L-Leucyl-D-lysine
- L-Aspartyl-L-lysine <-> L-Aspartyl-D-lysine
- N-Succinyl-L-phenylalanyl-glycine <-> N-Succinyl-D-phenylalanyl-glycine